MNXR119552: reaction in the MetaNetX namespace

Reaction: 3alpha-hydroxy-3,5-dihydromonacolin L carboxylate + H(+) = 3alpha-hydroxy-3,5-dihydromonacolin L lactone + H2O
Mass and charge balanced.
Compounds:
- 3alpha-hydroxy-3,5-dihydromonacolin L carboxylate (MNXM145700; chebi:79036), C19H31O5, charge -1, SMILES C[C@@H]1CC[C@H]2C(=C[C@@H](O)[C@H](C)[C@@H]2CC[C@@H](O)C[C@@H](O)CC(=O)[O-])C1
- H(+) (MNXM1; mnx:PROTON), H, charge 1, SMILES [H+]
- 3alpha-hydroxy-3,5-dihydromonacolin L lactone (MNXM148647; metacycM:CPD-16903), C19H30O4, charge 0, SMILES C[C@@H]1CC[C@H]2C(=C[C@@H](O)[C@H](C)[C@@H]2CC[C@@H]2C[C@@H](O)CC(=O)O2)C1
- H2O (WATER; mnx:WATER), H2O, charge 0, SMILES [H]O[H]

The same reaction in each source database:
- MetaCyc RXN-15693: 3alpha-hydroxy-3,5-dihydromonacolin L acid + H+ = 3alpha-hydroxy-3,5-dihydromonacolin L lactone + H2O
- ModelSEED rxn43855: H+ + 3alpha-hydroxy-3,5-dihydromonacolin L acid = H2O + 3alpha-hydroxy-3,5-dihydromonacolin L lactone
